CellML model, repository biosimulations/biosimulations-physiome: A Model for Treatment Strategy in the Chemotherapy of AIDS

Publication: PMID 8713663

This model contains partial differentials and as such can not currently be solved by existing CellML tools.
Optimal treatment strategies for patients with the human immunodeficiency virus (HIV) are needed for improving the effectiveness of chemotherapy for aquired immune deficiency syndrome (AIDS). AZT is an approved method of chemotherapy for the treatment of HIV infection. The drug works as an inhibitor of the reverse transcriptase enzyme, which catalyses the conversion of RNA to DNA during gene transcription. HIV is an RNA virus. The presence of AZT in a cell prevents the viral RNA from being transcribed into DNA, thus halting cellular infection and hence, viral spread.
Unfortunately AZT is not a cure for HIV, it only serves to control the virus and prevent its further progress. This often has the effect of prolonging the life of a HIV positive patient, and sometimes, AZT treatment also makes them less infectious to their sexual partners. There is debate as to what stage during the disease the drug should be administered (early or late?), and at what dose (high or low?). Further problems concerning AIDS therapy involve the possibility of negative side effects and the evolution of viral resistance.
To date, there have been several mathematical models published which describe the dynamics of HIV and different therapies. These include:
Perelson et al., Modelling HIV-1 Dynamics In Vivo, 1996
Mittler et al., Influence of Delayed Viral Production on Viral Dynamics in HIV-1 Infected Patients, 1998, and
Wodarz and Nowak, Modelling the Interaction Between HIV and the Immune System, 1999.
In the publication decribed here, Kirschner and Webb present a mathematical model which describes the interactions of chemotherapy with the HIV infected immune system, as shown in below. They define three populations:
1) non-infected CD4+ (helper) T cells;
2) CD4+ T cells which are infected with HIV; and
3) the population of HIV that is free living in the blood.
The effects of AZT chemotherapy are also included in the model. AZT reduces the ability of the virus to infect the CD4+ T cells.
The 1996 Kirschner and Webb publication present two mathematical models. In order to provide a mechanistic description of chemotherapy, age structure is incorporated into the infected CD4+ T cells in the second model. Introducing a time scale allows the model to mimic the effects of several drug doses, administered over a defined time period (e.g. 24 hours). The models have been described here in CellML, (the raw CellML descriptions of the Kirschner and Webb 1996 models can be downloaded in various formats as described in ).
The complete original paper reference is cited below:
A Model for Treatment Strategy in the Chemotherapy of AIDS, Denise Kirschner and G. F. Webb, 1996, Bulletin of Mathematical Biology , 58, 367-390. PubMed ID: 8713663

Component T
  values: T = 2000 cells per microlitre, muT = 0.02 first order rate constant, kv = 2.4e-05 flux
  d(T)/dtime = s - (muT + kv * T * V) + r * T * V / (C + V) + int(0, a1, gamma * Ti)
  s = 5 + 5 / (1 + V)
Component Ti
  values: Ti = 0 cells per microlitre, muTi = 0.24 first order rate constant
  partialdiff(Ti) = -(muTi * Ti + r * Ti * V / (C + V) + gamma * Ti + dTi_da)
  partialdiff(Ti) = dTi_da
Component V
  values: V = 0.001 free virus per microlitre, N = 1000 free virus per microlitre, kT = 0.00074 flux, gV = 5 first order rate constant, b = 10 free virus per microlitre, amax = 12 day
  partialdiff(V) = N * r * V / (C + V) * int(0, amax, Ti()) - kT * T * V + gV * V / (b + V)
Component gamma
  values: p = 0.1 day, k = 16.66 first order rate constant
  gamma = {c * p / (1 - exp(-k * p)) * exp(-k * time) if a >= 0 and a <= a1 and time >= 0 and time <= p; c * p / (1 - exp(-k * p)) * exp(-k * (time - p)) if a >= 0 and a <= a1 and time >= p and time <= 2 * p; 1 if a > a1}
Component model_parameters
  values: a1 = 0.25 first order rate constant, r = 0.01 first order rate constant, C = 100 cells per microlitre